enviPath rule 2-Hydroxy 3 or 5-aldo/keto pyridine derivative > 2-Hydroxypyridine derivative + Carboxylate: [#8:11]([H])-[c:10]1[n:9][c:6][c:5][c:4][c:1]1-[#6:2](-[#1,#6:7])=[O:8]>>[#8:11]([H])-[c:10]1[c:1][c:4][c:5][c:6][n:9]1.[#8-]-[#6:2](-[#1,#6:7])=[O:8]

[#8:11]([H])-[c:10]1[n:9][c:6][c:5][c:4][c:1]1-[#6:2](-[#1,#6:7])=[O:8]
[#8:11]([H])-[c:10]1[c:1][c:4][c:5][c:6][n:9]1.[#8-]-[#6:2](-[#1,#6:7])=[O:8]